Enzyme: steroid 11beta-monooxygenase
EC 1.14.15.4
Class: Oxidoreductases > Acting on paired donors, with incorporation or reduction of molecular oxygen > With reduced iron-sulfur protein as one donor, and incorporation of one atom of oxygen into the other donor
Systematic name: steroid,reduced-adrenodoxin:oxygen oxidoreductase (11beta-hydroxylating)
Also called: steroid 11beta-hydroxylase; steroid 11beta/18-hydroxylase

[Reaction]
a steroid + 2 reduced adrenodoxin + O2 + 2 H+ = an 11beta-hydroxysteroid + 2 oxidized adrenodoxin + H2O

[Reactions in KEGG]
Progesterone + 2 Reduced ferredoxin + Oxygen + 2 H+ <=> 11beta-Hydroxyprogesterone + 2 Oxidized ferredoxin + H2O (R02218)
11-Deoxycortisol + 2 Reduced ferredoxin + Oxygen + 2 H+ <=> Cortisol + 2 Oxidized ferredoxin + H2O (R02843)
Corticosterone + 2 Reduced adrenal ferredoxin + Oxygen + 2 H+ <=> 18-Hydroxycorticosterone + 2 Oxidized adrenal ferredoxin + H2O (R03262)
18-Hydroxycorticosterone + Reduced adrenal ferredoxin + Oxygen <=> Aldosterone + Oxidized adrenal ferredoxin + 2 H2O (R03263)
17alpha-Hydroxyprogesterone + 2 Reduced ferredoxin + Oxygen + 2 H+ <=> 21-Deoxycortisol + 2 Oxidized ferredoxin + H2O (R03329)
11-Deoxycorticosterone + 2 Reduced ferredoxin + Oxygen + 2 H+ <=> Corticosterone + 2 Oxidized ferredoxin + H2O (R03851)
17alpha,21-Dihydroxypregnenolone + 2 Reduced ferredoxin + Oxygen + 2 H+ <=> 11beta,17alpha,21-Trihydroxypregnenolone + 2 Oxidized ferredoxin + H2O (R04850)
11-Deoxycorticosterone + 3 Reduced adrenal ferredoxin + 3 Oxygen <=> Aldosterone + 3 Oxidized adrenal ferredoxin + 4 H2O (R08949)
2 Reduced adrenal ferredoxin + Androstenedione + Oxygen + 2 H+ <=> 11beta-Hydroxyandrost-4-ene-3,17-dione + 2 Oxidized adrenal ferredoxin + H2O (R02725)
2 Reduced adrenal ferredoxin + Steroid + Oxygen + 2 H+ <=> 11beta-Hydroxysteroid + 2 Oxidized adrenal ferredoxin + H2O (R02726)

[Substrates]
steroid; reduced adrenodoxin; O2; H+

[Products]
11beta-hydroxysteroid; oxidized adrenodoxin; H2O

[Pathways]
Steroid hormone biosynthesis (map00140)
Metabolic pathways (map01100)

[Comment]
A heme-thiolate protein (P-450). Also hydroxylates steroids at the 18-position, and converts 18-hydroxycorticosterone into aldosterone.

[Orthologs]
steroid 11beta-monooxygenase / corticosterone 18-monooxygenase (CYP11B2, K07433): human CYP11B2
steroid 11beta-monooxygenase (CYP11B1, K00497): human CYP11B1

[History]
EC 1.14.15.4 created 1961 as EC 1.99.1.7, transferred 1965 to EC 1.14.1.6, transferred 1972 to EC 1.14.15.4, modified 1989, modified 2014

[References]
GRANT JK and BROWNIE AC. The role of fumarate and TPN in steroid enzymic 11beta-hydroxylation. Biochim Biophys Acta 18:433-4 (1955) PMID:13276417
HAYANO M and DORFMAN RI. On the mechanism of the C11 beta-hydroxylation of steroids. J Biol Chem 211:227-35 (1954) PMID:13211659
TOMKINS GM et al. Studies on the nature of steroid 11-beta hydroxylation. Biochim Biophys Acta 23:655-6 (1957) PMID:13426185
Yanagibashi K et al. The synthesis of aldosterone by the adrenal cortex. Two zones (fasciculata and glomerulosa) possess one enzyme for 11 beta-, 18-hydroxylation, and aldehyde synthesis. J Biol Chem 261:3556-62 (1986) PMID:3485096
Zuidweg MH. Hydroxylation of Reichstein's compound S with cell-free preparations from Curvularia lunata. Biochim Biophys Acta 152:144-58 (1968) PMID:4967077
